Pathway figure: Schematic illustration of how MEK1/2 pathway modulates the interferon responses in macrophages
Paper: MEK1/2 Inhibitors Unlock the Constrained Interferon Response in Macrophages Through IRF1 Signaling. Lei Yang, et al. Front Immunol. 2019;10:2020. PMC6718554, F8
Text mining of the figure suggests these Homo sapiens genes: IRF6, NFKB1, MAP2K2, MYD88, MAP2K1, TLR7, MAPK3, MAPK1

Caption: A schematic illustration of how MEK1/2 pathway modulates the interferon responses in macrophages. (A) TLR3 activation by poly(I:C) and TLR4 activation by LPS induce scarce levels of Irf1 and interferon response genes, at least in part due to the inhibitory effects of MEK1/2-ERK-IL-10-STAT3 signaling. (B) Inhibition of MEK1/2 pathway using MEK1/2 inhibitor blocks activation of ERK-mediated inhibitory signaling, unlocking the IRF1-IFN-β-interferon signature response through the NF-κB pathway. The combination therapy with TLR7 agonist and MEK1/2 inhibitor may greatly enhance the anti-tumor monotherapies with either TLR7 agonist or MEK1/2 inhibitor by boosting the interferon signature response.
